Reaction: 1,2-Diacyl-sn-glycerol(18:2(9Z,12Z)/20:5(5Z,8Z,11Z,14Z,17Z)) (MNXM1091559) + Phosphatidylcholine(18:1(9Z)/18:3(6Z,9Z,12Z)) (MNXM1093768) = 1-18:1(9Z)-2-lysophosphatidylcholine (MNXM1091652) + Triacylglycerol (18:2(9Z,12Z)/20:5(5Z,8Z,11Z,14Z,17Z)/18:3(6Z,9Z,12Z)) (MNXM1094224)
Not balanced or not checked.

The same reaction in each source database:
- BiGG: 1-18:1(9Z)-2-lysophosphatidylcholine + Triacylglycerol (18:2(9Z,12Z)/20:5(5Z,8Z,11Z,14Z,17Z)/18:3(6Z,9Z,12Z)) = Phosphatidylcholine(18:1(9Z)/18:3(6Z,9Z,12Z)) + 1,2-Diacyl-sn-glycerol(18:2(9Z,12Z)/20:5(5Z,8Z,11Z,14Z,17Z))

Names: Phospholipid: diacylglycerol acyltransferase (18:2(9Z,12Z)/20:5(5Z,8Z,11Z,14Z,17Z)/18:3(6Z,9Z,12Z))

Source identifiers: BiGG PLDAGAT_LNA_EPA_GLNA_PC_6_c
MetaNetX MNXR161537
